Caption: Schematic illustration of the proposed Imd pathway in Tenebrio molitor and its possible cross-talks. Pattern recognition receptors (PRRs; PGRP-LC and PGRP-LE) are triggered by DAP-type PGN of the bacterial cell wall. Recognition of Gram-negative bacteria further triggers the recruitment of intracellular proteins TmIMD, TmFADD, and TmDREDD. TmTAK1/TmTAB2, activated by TmIMD, further activates TmIKK complex. TmRelish is subsequently phosphorylated by the TmIKK complex and then cleaved by TmDredd. Eventually, it leads to the translocation of TmRelish into the nucleus, where it binds to the relevant transcription response elements and triggers AMP production. Solid black arrows indicate the identified interactions between Imd signaling compartments. Blue dashed arrows indicate putative cross-talks between Imd and other signaling pathways via TmIKKs complex, TmRelish, and ligand Spaetzle in T. molitor. Red dashed arrows indicate the putative cross-talks identified in other insects. Abbreviations: PGRP; Peptidoglycan recognition protein, IMD; Immune deficiency, FADD; Fas-associated protein with death domain, DREDD; death-related ced-3/Nedd2-like protein, TAK1; Transforming growth factor-activated kinase1, TAB2; TAK binding protein 2, IKK; Inhibitor of nuclear factor-κB (IκB) kinase, AMP; Antimicrobial peptide, JNK; c-Jun N-terminal kinase.
Paper: Current Status of Immune Deficiency Pathway in Tenebrio molitor Innate Immunity. Ho Am Jang, et al. Front Immunol. 2022;13:906192. PMC9292131, F1
Pathway figure: Current Status of Immune Deficiency Pathway in Tenebrio molitor Innate Immunity
